5-dehydro-2-deoxyphosphogluconate aldolase
Rhea reaction RHEA:13177

Enzyme classification: EC 4.1.2.29, 5-dehydro-2-deoxyphosphogluconate aldolase
Equation: 6-phospho-5-dehydro-2-deoxy-D-gluconate = 3-oxopropanoate + dihydroxyacetone phosphate
Participants:
- 6-phospho-5-dehydro-2-deoxy-D-gluconate [6-phosphonato-5-dehydro-2-deoxy-D-gluconate(3−)]: CHEBI:57949; formula C6H8O9P, charge -3; SMILES O=C([O-])C[C@@H](O)[C@H](O)C(=O)COP(=O)([O-])[O-]
- 3-oxopropanoate: CHEBI:33190; formula C3H3O3, charge -1; SMILES O=CCC(=O)[O-]
- dihydroxyacetone phosphate [glycerone phosphate(2−)]: CHEBI:57642; formula C3H5O6P, charge -2; SMILES O=C(CO)COP(=O)([O-])[O-]
Reaction SMILES (left to right): O=C([O-])C[C@@H](O)[C@H](O)C(=O)COP(=O)([O-])[O-]>>[H]C(=O)CC(=O)[O-].O=C(CO)COP(=O)([O-])[O-]
Status: approved, chemically balanced.
Gene Ontology function: GO:0047441 5-dehydro-2-deoxyphosphogluconate aldolase activity
Cross-references: MetaCyc 4.1.2.29-RXN; KEGG R05378

Enzymes curated in Swiss-Prot (5 proteins, 5 organisms):
- Bacillus subtilis (strain 168): iolJ, 6-phospho-5-dehydro-2-deoxy-D-gluconate aldolase (P42420; experimental; PMID:18310071)
- Bacillus licheniformis (strain ATCC 14580 / DSM 13 / JCM 2505 / CCUG 7422 / NBRC 12200 / NCIMB 9375 / NCTC 10341 / NRRL NRS-1264 / Gibson 46): iolJ, 6-phospho-5-dehydro-2-deoxy-D-gluconate aldolase (Q65D09)
- Bacillus velezensis (strain DSM 23117 / BGSC 10A6 / LMG 26770 / FZB42) (Bacillus amyloliquefaciens subsp. plantarum): iolJ, 6-phospho-5-dehydro-2-deoxy-D-gluconate aldolase (A7ZAH2)
- Halalkalibacterium halodurans (strain ATCC BAA-125 / DSM 18197 / FERM 7344 / JCM 9153 / C-125) (Bacillus halodurans): iolJ, 6-phospho-5-dehydro-2-deoxy-D-gluconate aldolase (Q9KAH3)
- Shouchella clausii (strain KSM-K16) (Alkalihalobacillus clausii): iolJ, 6-phospho-5-dehydro-2-deoxy-D-gluconate aldolase (Q5WKY5)

Literature: PMID:4328832, PMID:18310071
